Reaction: NAD+ + 6-Phospho-D-gluconate <-> NADH + H+ + CO2 + D-Ribulose 5-phosphate (SABIO-RK)

Geobacillus stearothermophilus: phosphogluconate dehydrogenase (decarboxylating) (EC 1.1.1.44).
  - 6-Phospho-D-gluconate + NAD+ => H+ + D-Ribulose 5-phosphate + NADH + CO2; rate law Michaelis-Menten; pH 8, 30 °C; concentration(6-Phospho-D-gluconate) 0.0006 M, Km(NAD+) 0.0035 M
  - 6-Phospho-D-gluconate + NAD+ => NADH + H+ + CO2 + D-Ribulose 5-phosphate; rate law Michaelis-Menten; pH 8, 43 °C; Km(NAD+) 0.001 M, concentration(6-Phospho-D-gluconate) 0.0006 M
Lactococcus lactis subsp. cremoris: phosphogluconate dehydrogenase (decarboxylating) (EC 1.1.1.44), gnd (P96789). Source: 6-Phosphogluconate dehydrogenase from Lactococcus lactis: a role for arginine residues in binding substrate and coenzyme (PMID 9931298).
  - 6-Phospho-D-gluconate + NAD+ => H+ + D-Ribulose 5-phosphate + CO2 + NADH
Moorella thermoacetica: phosphogluconate dehydrogenase (decarboxylating) (EC 1.1.1.44).
  - 6-Phospho-D-gluconate + NAD+ => D-Ribulose 5-phosphate + NADH + H+ + CO2; rate law Michaelis-Menten; recombinant; pH 7.5, 50 °C; concentration(6-Phospho-D-gluconate) 0.002 M, concentration(NAD+) 5e-06 to 0.005 M, kcat 12.6 ± 0.4 s^-1, kcat/Km(NAD+) 9000 M^-1 s^-1, Km(NAD+) 0.001397 ± 0.000111 M
Synechocystis sp.: phosphogluconate dehydrogenase (decarboxylating) (EC 1.1.1.44).
  - 6-Phospho-D-gluconate + NAD+ => H+ + D-Ribulose 5-phosphate + CO2 + NADH; rate law Michaelis-Menten; recombinant; pH 7.3, 32 °C; concentration(unknown compound) 8e-09 M, concentration(6-Phospho-D-gluconate) 0.002 M, Km(NAD+) 0.00446 ± 0.00055 M, kcat/Km(NAD+) 1100 ± 80 M^-1 s^-1, kcat 4.89 ± 0.54 s^-1
Thermotoga maritima: phosphogluconate dehydrogenase (decarboxylating) (EC 1.1.1.44).
  - 6-Phospho-D-gluconate + NAD+ => NADH + CO2 + H+ + D-Ribulose 5-phosphate; rate law Michaelis-Menten; recombinant; pH 7.5, 70 °C; concentration(6-Phospho-D-gluconate) 0.002 M, kcat 23.2 ± 2 s^-1, Km(NAD+) 0.0043 ± 0.0004 M, kcat/Km(NAD+) 5400 M^-1 s^-1, concentration(NAD+) 2e-06 to 0.01 M